# Glycine regulon

Organism: Burkholderia sp. 383
Source: RegPrecise 3
Regulator type: RNA regulatory element
Size: 5 genes in 1 operons
Method: comparative genomics reconstruction; positions are relative to the first gene's start codon

Regulated operons:
- gcvT-gcvH-gcvP-Bcep18194_A3322-sdaA. Element: CCCGCACGCGTCGGG... at -356 (score 41.7). Genes: gcvT (Bcep18194_A3325): Aminomethyltransferase (glycine cleavage system T protein) (EC 2.1.2.10); gcvH (Bcep18194_A3324): Glycine cleavage system H protein; gcvP (Bcep18194_A3323): Glycine dehydrogenase [decarboxylating] (glycine cleavage system P protein) (EC 1.4.4.2); Bcep18194_A3322: hypothetical protein; sdaA (Bcep18194_A3321): L-serine dehydratase (EC 4.3.1.17).

Biological process: Glycine metabolism
Effector: Glycine
Regulator family: RF00504
Regulog: Glycine - Burkholderia
